plod2 (ZFIN:ZDB-GENE-070326-1)
Organism: Danio rerio
Type: Gene Ontology causal activity model

Annotated activities:
- plod2 acts causally upstream of or within skeletal muscle fiber development [PMID 27541483]
- plod2 acts causally upstream of or within collagen biosynthetic process [PMID 30082390]
- plod2 acts causally upstream of or within skeletal system development [PMID 28884682]
- plod2 acts causally upstream of or within notochord development [PMID 27541483]
- plod2 acts causally upstream of or within collagen fibril organization [PMID 27541483]
- plod2 has procollagen-lysine 5-dioxygenase activity [PMID 27541483]